MNXR200473: acetyl-CoA C-acyltransferase

Reaction: acetyl-CoA + (4E)-3-oxo-5-phenylpent-4-enoyl-CoA = (6E)-3,5-dioxo-7-phenylhept-6-enoyl-CoA + CoA
Mass and charge balanced.
EC numbers: 2.3.1.16 (acetyl-CoA C-acyltransferase)

The same reaction in each source database:
- MetaCyc RXN-24012: acetyl-CoA + (4E)-3-oxo-5-phenylpent-4-enoyl-CoA <=> coenzyme A + (6E)-3,5-dioxo-7-phenylhept-6-enoyl-CoA
